Reaction: beta-D-fructose 6-phosphate (MNXM1107898) + alpha-D-glucose 1-phosphate (MNXM1364214) = sucrose 6(F)-phosphate (MNXM725918) + phosphate (MNXM9)
Mass and charge balanced.
Compounds:
- beta-D-fructose 6-phosphate (MNXM1107898; chebi:57634), C6H11O9P, charge -2, SMILES O=P([O-])([O-])OC[C@H]1O[C@](O)(CO)[C@@H](O)[C@@H]1O
- alpha-D-glucose 1-phosphate (MNXM1364214; chebi:58601), C6H11O9P, charge -2, SMILES O=P([O-])([O-])O[C@H]1O[C@H](CO)[C@@H](O)[C@H](O)[C@H]1O
- sucrose 6(F)-phosphate (MNXM725918; chebi:57723), C12H21O14P, charge -2, SMILES O=P([O-])([O-])OC[C@H]1O[C@@](CO)(O[C@H]2O[C@H](CO)[C@@H](O)[C@H](O)[C@H]2O)[C@@H](O)[C@@H]1O
- phosphate (MNXM9; chebi:43474), HO4P, charge -2, SMILES [H]OP(=O)([O-])[O-]

The same reaction in each source database:
- KEGG: Sucrose 6'-phosphate + Orthophosphate <=> D-Glucose 1-phosphate + beta-D-Fructose 6-phosphate
- MetaCyc: sucrose 6F-phosphate + phosphate <=> alpha-D-glucopyranose 1-phosphate + beta-D-fructofuranose 6-phosphate
- Rhea: sucrose 6(F)-phosphate + phosphate = beta-D-fructose 6-phosphate + alpha-D-glucose 1-phosphate
- SABIO-RK: Phosphate + Sucrose 6-phosphate = beta-D-Fructose 6-phosphate + alpha-D-Glucose 1-phosphate
- ModelSEED: Phosphate + 6-Phosphosucrose = Glucose-1-phosphate + beta-D-Fructose 6-phosphate

Names: sucrose-6F-phosphate:phosphate 1-alpha-D-glucosyltransferase; sucrose 6(F)-phosphate phosphorylase
EC numbers: 2.4.1.329 (sucrose 6(F)-phosphate phosphorylase)
Source identifiers: KEGG R10987, MetaCyc RXN-15605, Rhea 38863, SABIO-RK 14152, ModelSEED rxn47869
MetaNetX MNXR114292
